# RANKL
Organism: Homo sapiens
Source: CellChatDB, pathway

Members (3):
1. TNFRSF11A, TNFRSF11B, TNFSF11